Regulator: ING2
Type: protein
Organism: Homo sapiens
Identifier: Q9H160
Protein name: Inhibitor of growth protein 2

Targets:
1. ING2 increases the expression of MMP13 by transcriptional regulation (indirect). PMID 19437536
2. ING2 represses the expression of AFP by transcriptional regulation (indirect). PMID 14522900